One subsystem of Bordbar2011_TissueSpecific-Hepatocyte_MetabolicNetwork (BioModels MODEL1111070001), a genome-scale metabolic model of Homo sapiens: 9 reactions and 8 genes.

reaction | equation | compartment | EC | gene rule | PMID
3-hydroxyacyl-CoA dehydrogenase (2-Methylacetoacetyl-CoA), mitochondrial | (S)-3-Hydroxy-2-methylbutyryl-CoA + NAD+ <=> 2-Methyl-3-acetoacetyl-CoA + H+ + NADH | mitochondrion | - | NM_001037811.2 or NM_004493.2 | -
isoleucine transaminase, mitochondrial | 2-Oxoglutarate + L-Isoleucine <=> (S)-3-Methyl-2-oxopentanoate + L-Glutamate | mitochondrion | 2.6.1.42 | NM_001190.2 | -
leucine transaminase, mitochondrial | 2-Oxoglutarate + L-Leucine <=> 4-Methyl-2-oxopentanoate + L-Glutamate | mitochondrion | 2.6.1.42, 2.6.1.6, 2.6.1.67 | NM_001190.2 | -
valine transaminase, mitochondrial | 2-Oxoglutarate + L-Valine <=> 3-Methyl-2-oxobutanoate + L-Glutamate | mitochondrion | - | NM_001190.2 | -
leucine transaminase | 2-Oxoglutarate + L-Leucine <=> 4-Methyl-2-oxopentanoate + L-Glutamate | cytoplasm | 2.6.1.42, 2.6.1.6, 2.6.1.67 | NM_005504.4 | -
valine transaminase | 2-Oxoglutarate + L-Valine <=> 3-Methyl-2-oxobutanoate + L-Glutamate | cytoplasm | 2.6.1.42, 2.6.1.6 | NM_005504.4 | -
methylmalonyl-CoA epimerase, mitochondrial | (S)-Methylmalonyl-CoA <=> (R)-Methylmalonyl-CoA | mitochondrion | 5.1.99.1 | NM_032601.2 | -
methylmalonyl-CoA mutase | (R)-Methylmalonyl-CoA <=> Succinyl-CoA | mitochondrion | - | NM_000255.1 | -
3-oxoacid CoA-transferase | Acetoacetate + Succinyl-CoA <=> Acetoacetyl-CoA + Succinate | mitochondrion | - | NM_000436.2 or NM_022120.1 | -

Subsystem: Valine, Leucine, and Isoleucine Metabolism